Candidate Homo sapiens genes, from OCR of the figure and alias matching: TLR5, IRAK1, LIF

Caption: In 85As2 cells, the TLR5 signaling pathway is activated through increased IRAK-1/4 expression relative to that in the parent cell line MKN45cl85. Increased plasma LIF levels caused by increased LIF production through activation of the TLR5 signaling pathway may contribute to the onset or aggravation of 85As2 cell-induced cancer cachexia in rats. IRAK; interleukin-1 receptor-associated kinase; LIF: leukemia inhibitory factor; TLR: Toll-like receptor.
Paper: Leukemia inhibitory factor via the Toll-like receptor 5 signaling pathway involves aggravation of cachexia induced by human gastric cancer-derived 85As2 cells in rats. Kiyoshi Terawaki, et al. Oncotarget. 2018 Oct 5;9(78):34748-34764. PMC6205166, F9
Pathway figure: Cachexia-inducing ability of 85As2 cells
